# Flurochloridone
KEGG compound C11100
Also called: Raiser

[Properties]
* Formula: C12H10Cl2F3NO
* Exact mass: 311.0092
* Mol weight: 312.1151

[Classification]
* Pesticides > Pesticides > Herbicides > Others

[Cross-references]
* CAS: 61213-25-0
* PubChem: 13282
* ChEBI: 5131
* NIKKAJI: J265.193I
